Pathway figure: Origin of tumor- and metastasis-associated macrophages in mouse models of breast cancer
Paper: Monocyte Regulation in Homeostasis and Malignancy. Amy Robinson, et al. Trends Immunol. ;42(2):104-119. PMC7877795, F4
Automatic matches of the figure's words to Homo sapiens gene names (unchecked): IL4, CXCL12, EGF, CSF1, CCL2, CCL3, CTLA4, HGF
Automatic matches of the figure's words to Mus musculus gene names (unchecked): Il4, Cxcl12, Egf, Csf1, Ccl2, Ccl3, Ctla4, Hgf

Caption: Classical monocytes are recruited to both primary and metastatic sites via a CCL2-CCR2 driven chemokine signaling pathway. In the primary tumor, these recruited monocytes undergo sequential development into TAMs, which are first involved in a streaming behavior that drives tumor cell invasion via a CSF1-Epidermal growth factor (EGF) paracrine loop, before being recruited to vessels by fibroblast expressed CXCL12. On the vessel, these TAMs enhance tumor cell intravasation by expressing VEGFA. At metastatic sites, the circulating tumor cells recruit classical monocytes expressing VEGFA (causing vessel permeability) that upon arrival, promotes the extravasation of the latter. Subsequent signaling pathways (as indicated), result in monocyte differentiation through a progenitor stage (MAMPC) --that is immuno-suppressive via production of reactive oxygen species (ROS)-- into a MAM that confers survival signals to tumor cells via vascular cell adhesion protein 1 (VCAM1) engagement. These MAMs further differentiate, supporting metastatic tumor growth via the depicted signaling pathways; this process occurs in part via inhibition of cytotoxic CD8+ T cells and NK cell effector functions.
